Pathway figure: This figure illustrates the main mechanism of impaired insulin action that excessive insulin secretion, adipocytes, and inflammatory factors directly affect IR or indirectly interfere the insulin signaling pathway
Paper: Diabetes and Sarcopenic Obesity: Pathogenesis, Diagnosis, and Treatments. Mina Wang, et al. Front Endocrinol (Lausanne). 2020;11:568. PMC7477770, Figure 3
Possible Homo sapiens genes, matched automatically to the figure's text: PLK3, IRS1, IRS4, IRS2, GSK3B, AKT2, AKT3, AKT1, IKBKB, MAPK8, MAPK9, MAPK10, IL6, IL1A, IL1B, TNF, NFKB1, NFKB2, REL, RELA, RELB
